Molecular Aspect of Nephrolithiasis Development
The Molecular Aspect of Nephrolithiasis Development. Paulina Wigner, et al. Cells. 2021 Aug;10(8):1926. PMC8393760, F4

The urea cycle includes five reactions localised at mitochondria of hepatocytes and cytoplasm. The first step involves the CO and ammonia conversion into carbamoyl phosphate via carbamoyl phosphate synthetase I (CPS I). Carbamoyl phosphate and ornithine (whose elevated plasma level and decreased urine level are observed in patients with nephrolithiasis) combine to citrulline via ornithine transcarbamoylase (OTC). Then ornithine translocase transports citrulline from hepatocyte mitochondria into the cytoplasm. Citrulline reacts with aspartate and argininosuccinate forms. This reaction is catalysed by argininosuccinate synthetase (ASS). Argininosuccinate is converted into arginine via argininosuccinate lyase (ASL). Finally, arginase (ARG1) hydrolyses arginine into urea and ornithine. On the other hand, L-arginine may be oxidatively degraded by NOS into L-citrulline and nitric oxide (NO). In the course of nephrolithiasis, a decrease in eNOS expression has been observed. Moreover, ornithine from the urea cycle may be converted by ornithine decarboxylase (ODC) in the polyamine biosynthetic pathway. ODC polymorphism may be associated with an increased risk of kidney stones [].

Automatic matches of the figure's words to Homo sapiens gene names (unchecked): CPS1, OTC, ASL
